LY3522348
Type: synthetic organic

Targets:
1. ketohexokinase [KHK] (inhibitor, inhibition; pIC50 7.4; human; PMID 37992274)
2. ketohexokinase [KHK] (inhibitor, inhibition; pIC50 7.6-7.7; human; PMID 37992274)